MAP3K7: innate immunity interactions
Curated in InnateDB. Organism: Homo sapiens.

- PRKACA physically associates with MAP3K7 (physical association). anti tag coimmunoprecipitation, epithelial cell, embryonic kidney cell line, PMID 25028512
- PRKX physically associates with MAP3K7 (physical association). anti tag coimmunoprecipitation, epithelial cell, embryonic kidney cell line, PMID 25028512
- SASH1 physically associates with MAP3K7 (TAK1) (physical association). coimmunoprecipitation, epithelial cell, embryonic kidney cell line, PMID 23776175
- SASH1 physically associates with MAP3K7 (TAK1) (physical association). coimmunoprecipitation, fibroblast, embryonic fibroblast cell line, PMID 23776175